IMP biosynthesis via salvage pathway in Saccharomyces cerevisiae (strain ATCC 204508 / S288c) (Baker's yeast)

Class: Purine metabolism

Sub-pathway: IMP from AMP
Step 1 of 1: AMP deaminase, gene AMD1 (YML035C), UniProt P15274, EC 3.5.4.6
  AMP + H2O + H(+) => IMP + NH4(+) [RHEA:14777] PMID:2690949
  Cofactors: Zn(2+)
  Evidence for the pathway: curator inference (PMID:2690949)

Sub-pathway: IMP from hypoxanthine
Step 1 of 1: Hypoxanthine-guanine phosphoribosyltransferase, gene HPT1 (YDR399W), UniProt Q04178, EC 2.4.2.8
  hypoxanthine + 5-phospho-alpha-D-ribose 1-diphosphate => IMP + diphosphate [RHEA:17973] PMID:18245832
  guanine + 5-phospho-alpha-D-ribose 1-diphosphate => GMP + diphosphate [RHEA:25424] PMID:18245832
  Cofactors: Mg(2+)
  Regulation: Subject to feedback inhibition by GMP.
  Location: Cytoplasm. Nucleus
  Function: Converts guanine to guanosine monophosphate, and hypoxanthine to inosine monophosphate. Transfers the 5-phosphoribosyl group from 5-phosphoribosylpyrophosphate onto the purine. Plays a central role in the generation of purine nucleotides through the purine salvage pathway.
